Pathway: L-isoleucine biosynthesis
Organism: Yersinia pestis

Class: Amino-acid biosynthesis

Sub-pathway: L-isoleucine from 2-oxobutanoate
Step 2 of 4: Ketol-acid reductoisomerase (NADP(+)), gene ilvC (YPO3888), UniProt Q8ZAC2, EC 1.1.1.86
  (2R)-2,3-dihydroxy-3-methylbutanoate + NADP(+) = (2S)-2-acetolactate + NADPH + H(+) [RHEA:22068]
  (2R,3R)-2,3-dihydroxy-3-methylpentanoate + NADP(+) = (S)-2-ethyl-2-hydroxy-3-oxobutanoate + NADPH + H(+) [RHEA:13493]
  Cofactors: Mg(2+)
  Function: Involved in the biosynthesis of branched-chain amino acids (BCAA). Catalyzes an alkyl-migration followed by a ketol-acid reduction of (S)-2-acetolactate (S2AL) to yield (R)-2,3-dihydroxy-isovalerate. In the isomerase reaction, S2AL is rearranged via a Mg-dependent methyl migration to produce 3-hydroxy-3-methyl-2-ketobutyrate (HMKB). In the reductase reaction, this 2-ketoacid undergoes a metal-dependent reduction by NADPH to yield (R)-2,3-dihydroxy-isovalerate.
  Evidence for the pathway: by sequence model
Step 3 of 4: Dihydroxy-acid dehydratase, gene ilvD (YPO3897), UniProt Q8ZAB3, EC 4.2.1.9
  (2R)-2,3-dihydroxy-3-methylbutanoate => 3-methyl-2-oxobutanoate + H2O [RHEA:24809]
  (2R,3R)-2,3-dihydroxy-3-methylpentanoate => (S)-3-methyl-2-oxopentanoate + H2O [RHEA:27694]
  Cofactors: [2Fe-2S] cluster, Mg(2+)
  Function: Functions in the biosynthesis of branched-chain amino acids. Catalyzes the dehydration of (2R,3R)-2,3-dihydroxy-3-methylpentanoate (2,3-dihydroxy-3-methylvalerate) into 2-oxo-3-methylpentanoate (2-oxo-3-methylvalerate) and of (2R)-2,3-dihydroxy-3-methylbutanoate (2,3-dihydroxyisovalerate) into 2-oxo-3-methylbutanoate (2-oxoisovalerate), the penultimate precursor to L-isoleucine and L-valine, respectively.
  Evidence for the pathway: by sequence model
